Pathway figure: Hypothetical diagram showing enhanced protection by intranasally delivered BCG (in combination with a sting pathway activator) or with recombinant BCG (VPM1002), against SARS-CoV2 viral infection
Paper: BCG vaccine and COVID-19: implications for infection prophylaxis and cancer immunotherapy. Madhuri Koti, et al. J Immunother Cancer. 2020;8(2):e001119. PMC7342862, F1
Possible Homo sapiens genes, matched automatically to the figure's text: FUS, MS4A1, CD4, CD8A, CD8B

Caption: Hypothetical diagram showing enhanced protection by intranasally delivered BCG (in combination with a sting pathway activator) or with recombinant BCG (VPM1002), against SARS-CoV2 viral infection. iBALT, induced bronchus associated lymphoid tissue; STING, STimulator of INterferon Genes; TLS, tertiary lymphoid structure; DC, Dendritic cell; SARS-CoV2, Severe acute respiratory syndrome-coronavirus 2.
